guaiacol O-beta-D-xylopyranosyl-(1->6)-O-beta-D-glucopyranoside (cpd33757) in ModelSEED biochemistry

formula C18H26O11, charge 0, mass 418.397; SMILES COc1ccccc1O[C@@H]1O[C@H](CO[C@@H]2OC[C@@H](O)[C@H](O)[C@H]2O)[C@@H](O)[C@H](O)[C@H]1O; InChIKey UHMXFZORPWLGAS-LRVDSYOPSA-N

Synonyms: guaiacol beta-primeveroside; guaiacol-GX

MetaCyc CPD-19216

Formed in:
- UDP-xylose + guaiacol O-beta-D-glucopyranoside <=> UDP + H+ + guaiacol O-beta-D-xylopyranosyl-(1->6)-O-beta-D-glucopyranoside (rxn59395)
Consumed in:
- UDP-glucose + guaiacol O-beta-D-xylopyranosyl-(1->6)-O-beta-D-glucopyranoside <=> UDP + H+ + guaiacol 2-O-beta-D-glucopyranosyl-(1 -> 2)-[O-beta-D-xylopyranosyl-(1 -> 6)]-O-beta-D-glucopyranoside (rxn57251)